Organism: Thermoplasma acidophilum DSM 1728
Source: RegPrecise 3
Regulator type: Transcription factor
Size: 1 genes in 1 operons
Method: comparative genomics reconstruction; positions are relative to the first gene's start codon

Regulated operons:
- ribT. Site: CTACTAATTCACGAGTAA at -58 (score 4.7). Genes: ribT (Ta1287): Predicted riboflavin transporter.

Regulon: RbkR regulon
Biological process: Riboflavin biosynthesis
Effector: Flavin mononucleotide
Regulator family: [Other]
Regulator locus tag: Ta1064
Regulog: RbkR - Thermoplasmatales
